Type: protein
Organism: Homo sapiens

Curated causal relations that act on it:
MAPKAPK2 (MAP kinase-activated protein kinase 2) up-regulates the activity of [this protein] by phosphorylation at Ser241 (DFDNRLVsHFVEEFK).
  Evidence (PMID 31642047; in vitro; done): We demonstrate that MK2 phosphorylates [this protein] solely on Ser241, a residue within the N-terminal nucleotide-binding domain of the enzyme. This phosphorylation event enhances the chaperone activity of [this protein] in vitro and renders male germ cells more resistant to heat stress-induced apoptosis.

Regulated entity: HSPA1L
Identifier: P34931
Protein name: Heat shock 70 kDa protein 1-like